Organism: Canavalia lineata (Beach bean) (Dolichos lineatus)

Sub-pathway: (S)-allantoin from urate
Step 1 of 3: Uricase-2 isozyme 1, UniProt P34798, EC 1.7.3.3
  urate + O2 + H2O = 5-hydroxyisourate + H2O2 [RHEA:21368]
  Location: Peroxisome
  Function: Catalyzes the oxidation of uric acid to 5-hydroxyisourate, which is further processed to form (S)-allantoin.
Step 1 of 3: Uricase-2 isozyme 2, UniProt P34799, EC 1.7.3.3
  urate + O2 + H2O = 5-hydroxyisourate + H2O2 [RHEA:21368]
  Location: Peroxisome

Pathway: urate degradation (purine metabolism) in Canavalia lineata (Beach bean) (Dolichos lineatus).
